an ultra-long-chain fatty acyl-CoA + 2 NADPH + 2 H(+) = an ultra long-chain primary fatty alcohol + 2 NADP(+) + CoA
Rhea reaction RHEA:81755

Left side:
- an ultra-long-chain fatty acyl-CoA [ultra-long-chain fatty acyl-CoA(4−)]: CHEBI:143018; formula C22H31N7O17P3SR, charge -4; SMILES *C(=O)SCCNC(=O)CCNC(=O)[C@H](O)C(C)(C)COP(=O)([O-])OP(=O)([O-])OC[C@H]1O[C@@H](n2cnc3c(N)ncnc32)[C@H](O)[C@@H]1OP(=O)([O-])[O-]
- 2 x NADPH [NADPH(4−)]: CHEBI:57783; formula C21H26N7O17P3, charge -4; SMILES NC(=O)C1=CN([C@@H]2O[C@H](COP(=O)([O-])OP(=O)([O-])OC[C@H]3O[C@@H](n4cnc5c(N)ncnc54)[C@H](OP(=O)([O-])[O-])[C@@H]3O)[C@@H](O)[C@H]2O)C=CC1
- 2 x H(+) [hydron]: CHEBI:15378; formula H, charge 1; SMILES [H+]
Right side:
- an ultra long-chain primary fatty alcohol [ultra-long-chain primary fatty alcohol]: CHEBI:143016; formula CH3OR, charge 0; SMILES *CO
- CoA [coenzyme A(4−)]: CHEBI:57287; formula C21H32N7O16P3S, charge -4; SMILES CC(C)(COP(=O)([O-])OP(=O)([O-])OC[C@H]1O[C@@H](n2cnc3c(N)ncnc32)[C@H](O)[C@@H]1OP(=O)([O-])[O-])[C@@H](O)C(=O)NCCC(=O)NCCS
- 2 x NADP(+) [NADP(3−)]: CHEBI:58349; formula C21H25N7O17P3, charge -3; SMILES NC(=O)c1ccc[n+]([C@@H]2O[C@H](COP(=O)([O-])OP(=O)([O-])OC[C@H]3O[C@@H](n4cnc5c(N)ncnc54)[C@H](OP(=O)([O-])[O-])[C@@H]3O)[C@@H](O)[C@H]2O)c1
Reaction SMILES (left to right): *C(=O)SCCNC(=O)CCNC(=O)[C@H](O)C(C)(C)COP(=O)([O-])OP(=O)([O-])OC[C@H]1O[C@@H](N2C=NC3=C2N=CN=C3N)[C@H](O)[C@@H]1OP(=O)([O-])[O-].NC(=O)C1=CN([C@@H]2O[C@H](COP(=O)([O-])OP(=O)([O-])OC[C@H]3O[C@@H](N4C=NC5=C4N=CN=C5N)[C@H](OP(=O)([O-])[O-])[C@@H]3O)[C@@H](O)[C@H]2O)C=CC1.NC(=O)C1=CN([C@@H]2O[C@H](COP(=O)([O-])OP(=O)([O-])OC[C@H]3O[C@@H](N4C=NC5=C4N=CN=C5N)[C@H](OP(=O)([O-])[O-])[C@@H]3O)[C@@H](O)[C@H]2O)C=CC1.[H+].[H+]>>*CO.NC(=O)C1=CC=C[N+]([C@@H]2O[C@H](COP(=O)([O-])OP(=O)([O-])OC[C@H]3O[C@@H](N4C=NC5=C4N=CN=C5N)[C@H](OP(=O)([O-])[O-])[C@@H]3O)[C@@H](O)[C@H]2O)=C1.NC(=O)C1=CC=C[N+]([C@@H]2O[C@H](COP(=O)([O-])OP(=O)([O-])OC[C@H]3O[C@@H](N4C=NC5=C4N=CN=C5N)[C@H](OP(=O)([O-])[O-])[C@@H]3O)[C@@H](O)[C@H]2O)=C1.CC(C)(COP(=O)([O-])OP(=O)([O-])OC[C@H]1O[C@@H](N2C=NC3=C2N=CN=C3N)[C@H](O)[C@@H]1OP(=O)([O-])[O-])[C@@H](O)C(=O)NCCC(=O)NCCS
Status: approved, chemically balanced.
Specific form of: a fatty acyl-CoA + 2 NADPH + 2 H(+) = a primary fatty alcohol + 2 NADP(+) + CoA (RHEA:81759)
General form of 2 reaction(s):
- octacosanoyl-CoA + 2 NADPH + 2 H(+) = octacosan-1-ol + 2 NADP(+) + CoA (RHEA:81743)
- triacontanoyl-CoA + 2 NADPH + 2 H(+) = triacontan-1-ol + 2 NADP(+) + CoA (RHEA:81747)

Enzymes curated in Swiss-Prot (3 proteins, 3 organisms):
- Homo sapiens (Human): FAR2, Fatty acyl-CoA reductase 2 (Q96K12; physiological direction left-to-right; experimental; PMID:35238077)
- Bos taurus (Bovine): FAR2, Fatty acyl-CoA reductase 2 (Q0P5J1; physiological direction left-to-right; by similarity)
- Mus musculus (Mouse): Far2, Fatty acyl-CoA reductase 2 (Q7TNT2; physiological direction left-to-right; curator inference; PMID:35238077)

Literature: PMID:35238077
